MNXR187795: reaction in the MetaNetX namespace

Reaction: 4-hydroxy-5-methyl-3-2H-furanone + 2 H2O = aldehydo-D-ribose
Mass and charge balanced.
Compounds:
- 4-hydroxy-5-methyl-3-2H-furanone (MNXM1370624; seedM:cpd15486), C5H6O3, charge 0, SMILES CC1OC=C(O)C1=O
- H2O (WATER; mnx:WATER), H2O, charge 0, SMILES [H]O[H]
- aldehydo-D-ribose (MNXM732918; chebi:47014), C5H10O5, charge 0, SMILES O=C[C@H](O)[C@H](O)[C@H](O)CO

The same reaction in each source database:
- ModelSEED rxn48068: RIBOSE = 2 H2O + H+ + 4-hydroxy-5-methyl-3-2H-furanone
